Pathway figure: cGAS-STING pathway plays a significant role in mediating cardiovascular disease
Paper: Unraveling the cGAS/STING signaling mechanism: impact on glycerolipid metabolism and diseases. Jie Su, et al. Front Med (Lausanne). 2024;11(NA). PMC11634591, F2
Possible Homo sapiens genes, matched automatically to the figure's text: ALDH2, CGAS, GSDMD, LATS2, LATS1, TBK1, YAP1, IRF3, TREX1, MST1, ICAM1

Caption: cGAS-STING pathway plays a significant role in mediating cardiovascular disease. High-fat diet (HFD) or palmitic acid (PA) exposure increases mitochondrial stress and lowers mitochondrial ALDH2 activity due to reduced melatonin levels, leading to impaired mitochondrial function and the release of mtDNA. Additionally, LPS activates caspase-11, which triggers GSDMD activation, further contributing to mtDNA release from damaged mitochondria. This mtDNA subsequently activates the STING-IRF3 pathway, which promotes macrophage infiltration and the development of cardiac fibrosis. DNA fragmentation in smooth muscle cells (SMCs) facilitates the transfer of DNA to macrophages, stimulating MMP-9 expression and contributing to extracellular matrix formation. Once activated, IRF3 translocates to the nucleus and induces MST1 expression, promoting YAP phosphorylation and suppressing cyclin D transcription, thereby inhibiting endothelial cell angiogenesis. Moreover, it upregulates ICAM-1 and VCAM-1 expression, enhancing inflammation and promoting SMC proliferation, contributing to proatherogenic effects
